Curated lipid reactions of one Homo sapiens enzyme (SwissLipids):

1. CoA + ATP + acetate => AMP + diphosphate + acetyl-CoA (RHEA:23177)

Name of this entry: ACSS2 (Acetyl-coenzyme A synthetase, cytoplasmic, Q9NR19), Homo sapiens.